# 17beta-Hydroxy-4,17-dimethyl-4-azaandrost-5-en-3-one
KEGG compound C15175

[Properties]
* Formula: C20H31NO2
* Exact mass: 317.2355
* Mol weight: 317.4656

[Cross-references]
* PubChem: 17396172
* ChEBI: 79693
* NIKKAJI: J2.793.256H
